HIPK1
Type: protein
Organism: Homo sapiens
Identifier: Q86Z02
Protein name: Homeodomain-interacting protein kinase 1

Targets:
HIPK1 up-regulates the activity of PAGE4 by phosphorylation at Thr51. PMID 24559171
HIPK1 down-regulates the activity of DAXX by phosphorylation at Ser668. PMID 12529400
HIPK1 down-regulates the activity of MYB by phosphorylation. PMID 19646965